Relations of Homo sapiens C20orf204 in Comparative Toxicogenomics Database, through Pathway Commons

C20orf204 is affected by valproic acid [PMID 29154799].